A human disease entry

## Genes
* CHD1 (chromodomain helicase DNA binding protein 1)

This disease is Pilarowski-Bjornsson syndrome.
KEGG disease H02507
Category: Mental and behavioural disorder

Pilarowski-Bjornsson syndrome (PILBOS) is a neurodevelopmental disability characterized by autism, speech apraxia, developmental delay and facial dysmorphic features. It has been reported that missense mutations in the chromatin remodeler CHD1 are associated with PILBOS.

## Classification
* Human diseases in ICD-11 classification > 06 Mental, behavioural or neurodevelopmental disorders > Neurodevelopmental disorders > 6A02  Autism spectrum disorder

## Cross-references
* ICD-11: 6A02.3
* OMIM: 617682

## References
* Pilarowski GO et al. Missense variants in the chromatin remodeler CHD1 are associated with neurodevelopmental disability. J Med Genet 55:561-566 (2018) doi:10.1136/jmedgenet-2017-104759
